Caption: The biosynthetic pathway of l-tryptophan.Abbreviations: G6P, glucose-6-phosphate; F6P, fructose-6-phosphate; 6PGNL6-phosphoglucono-lactone, G3P, glyceraldehyde-3-phosphate; 3 PGglycerate-3-phosphate; 3-Hpyr, 3-phosphonooxypruvate; PEP, phosphoenolpyruvate; E4P, erythrose-4-phosphate; Ru5P, ribulose-5-phosphate; R5P, ribose-5-phosphate; PRPP, phosphoribosyl pyr-ophosphate; PYR, pyruvate; AKG; α-ketoglutarate; Glu, glutamate; Gln, glutamine; P-Ser, 3-phosphoserine; L-Ser, serine;DAHP, 3-deoxy-d-arabi-noheptulosonate-7-phosphate; SHIK, shikimate; CHA, chorismate; ANT, anthranilate; PRANT, N-(5′-phosphoribosyl)-anthranilate; Trp, tryptophan.
Paper: Melatonin biosynthesis pathways in nature and its production in engineered microorganisms. Xiaotong Xie, et al. Synth Syst Biotechnol. 2022 Mar;7(1):544-553. PMC8761603, F4
Pathway figure: Melatonin biosynthesis pathways in nature and its production in engineered microorganisms
